Penile cancer
KEGG disease H00025
Category: Cancer

Penile cancer is a disease with a high morbidity and mortality. Its prevalence is relatively rare in developed countries but more common in South America and East Africa. Squamous cell carcinoma (SCC) is the predominant tumor type in penile cancer, accounting for 95% of cases. Penile cancers are thought to arise from the progression of precursor lesions and can be subdivided into human papilloma virus (HPV) positive and HPV negative cases. Most common disrupted pathways, both in HPV-mediated and HPV-independent penile carcinogenesis, involve the p14ARF/MDM2/p53 and/or p16INK4a/cyclin D/Rb pathways. HPVs exert their oncogenic effect by expressing the oncoproteins E6 and E7, which bind to and inactivate the p53 and Rb tumor suppressor gene products, respectively. HPV independent mechanisms of pathway inactivation include silencing of the p16INK4a gene by promoter hypermethylation, somatic mutations of the p53 gene, over-expression of MDM2 and mutation of p14ARF. Several other molecular events include alterations in the activity and/or expression of ras and myc genes, cyclo-oxygenase-2 (COX) pathway and prostaglandin E2 synthase. These alterations have been described in both HPV-positive and -negative penile cancers.

Genes:
p16/INK4a (promoter hypermethylation) (cyclin dependent kinase inhibitor 2A)
BMI1 (overexpression) (BMI1 proto-oncogene, polycomb ring finger)
p53 (mutation) (tumor protein p53)
MDM2 (overexpression) (MDM2 proto-oncogene)
H-ras (mutation) (HRas proto-oncogene, GTPase)
c-MYC (mutation) (MYC proto-oncogene, bHLH transcription factor)
E-Cadherin (expression) (cadherin 1)
MMP-2 (expression) (matrix metallopeptidase 2)
MMP-9 (expression) (matrix metallopeptidase 9)
COX-2 (expression) (prostaglandin-endoperoxide synthase 2)
PTGES2 (expression) (prostaglandin E synthase 2)

Pathogens:
Human papillomavirus type 16
Human papillomavirus type 18

Pathways:
Human papillomavirus infection (hsa05165)

Classification:
Human diseases in ICD-11 classification > 02 Neoplasms > Malignant neoplasms, except primary neoplasms of lymphoid, haematopoietic, central nervous system or related tissues > Malignant neoplasms, stated or presumed to be primary, of specified sites, except of lymphoid, haematopoietic, central nervous system or related tissues > Malignant neoplasms of male genital organs > 2C81  Malignant neoplasms of penis

Cross-references:
ICD-11: 2C81
MeSH: D010412

References:
Bleeker MC et al. Penile cancer: epidemiology, pathogenesis and prevention. World J Urol 27:141-50 (2009) PMID:18607597 [description, gene, carcinogen, tumor type]
Kayes O et al. Molecular and genetic pathways in penile cancer. Lancet Oncol 8:420-9 (2007) PMID:17466899 [gene, carcinogen, tumor type]
Muneer A et al. Molecular prognostic factors in penile cancer. World J Urol 27:161-7 (2009) PMID:18548255 [carcinogen, marker, tumor type]
Severson J et al. Human papillomavirus infections: epidemiology, pathogenesis, and therapy. J Cutan Med Surg 5:43-60 (2001) PMID:11281434 [carcinogen]
Daling JR et al. Cigarette smoking and the risk of anogenital cancer. Am J Epidemiol 135:180-9 (1992) PMID:1311142
Gentile V et al. Detection of human papillomavirus DNA, p53 and ki67 expression in penile carcinomas. Int J Immunopathol Pharmacol 19:209-15 (2006) PMID:16569359 [marker]
